tp73 (ZFIN:ZDB-GENE-030814-2)
Organism: Danio rerio
Type: Gene Ontology causal activity model

Annotated activities:
- tp73 has DNA-binding transcription factor activity [PMID 15541366]
- tp73 acts causally upstream of or within embryonic cranial skeleton morphogenesis [PMID 18418056]
- tp73 acts causally upstream of or within regulation of DNA-templated transcription [PMID 15541366]
Other statements:
- tp73 (part of transcription regulator complex) [PMID 15541366]